Proposed HIF signaling pathway in PPHN
Hypoxia inducible factor signaling and experimental persistent pulmonary hypertension of the newborn. Stephen Wedgwood, et al. Front Pharmacol. 2015;6:47. PMC4356070, F5

Proposed HIF signaling pathway in PPHN. PPHN increases mitochondrial ROS (Mito ROS) in smooth muscle cells, resulting in an increase in cytosolic ROS. This increases NFκB and HIF activities, leading to increased expression of target genes including NADPH oxidases (Nox). This stimulates a feed forward mechanism that gives a sustained increase in Cyto ROS. PPHN also increases HIF activity in endothelial cells, leading to an increase in expression and release of ET-1. ET-1 activates ETA receptors (ETAR) on adjacent smooth muscle cells, leading to vasoconstriction and increased cytosolic ROS. Cytosolic ROS can stimulate vascular remodeling and vasoconstriction as discussed in the text.

Text mining of the figure suggests these Homo sapiens genes: NFKB1, HIF3A, NFKB2, ARNT, RELB, ARNT2, EPAS1, HIF1A, RELA, EDN1, REL
